PTPN9 (Homo sapiens): relations recorded in HumanCyc
The pairs below are inferred automatically from reactions and complexes. Any citations are for those, not for the pair itself.

PTPN9 catalyses a step that precedes the step catalysed by SELENOO [PMID 30270044]; TPST1 [PMID 9501187]; TPST2.